EC 2.7.1.47: D-ribulokinase

Reaction catalysed:
- D-ribulose + ATP = D-ribulose 5-phosphate + ADP + H(+)
Class: Transferases (EC 2.-.-.-) > Transferring phosphorus-containing groups (EC 2.7.-.-) > Phosphotransferases with an alcohol group as acceptor (EC 2.7.1.-)
Rhea reactions: D-ribulose + ATP = D-ribulose 5-phosphate + ADP + H(+) (RHEA:17601)
Cofactors recorded on its proteins: a divalent metal cation (2)
Pathways recorded on its proteins:
- Carbohydrate metabolism; pentose and glucuronate interconversion (3)

Swiss-Prot proteins (5 in 5 organisms):
- Arabidopsis thaliana (Mouse-ear cress): XK1 (Q8L794)
- Homo sapiens (Human): FGGY (Q96C11)
- Mus musculus (Mouse): Fggy (A2AJL3)
- Saccharomyces cerevisiae (strain ATCC 204508 / S288c) (Baker's yeast): YDR109C (Q04585)
- Synechococcus elongatus (strain ATCC 33912 / PCC 7942 / FACHB-805) (Anacystis nidulans R2): PSK (Q31KC7)
